Ortholog: acetone carboxylase, beta subunit
KEGG ortholog K10855
Symbol: acxA
EC: 6.4.1.6

Reactions catalysed:
  Acetone + HCO3- + 2 ATP + 3 H2O <=> Acetoacetate + 2 AMP + 4 Orthophosphate (R05735)

Functional classification:
  KEGG Orthology (KO) > Not Included in Pathway or Brite > Unclassified: metabolism > Enzymes with EC numbers
  Enzymes > 6. Ligases > 6.4  Forming carbon-carbon bonds > 6.4.1  Ligases that form carbon-carbon bonds (only sub-subclass identified to date) > 6.4.1.6  acetone carboxylase

Cross-references:
  COG: COG0145
  GO: 0018710

References:
  Sluis MK et al. Biochemical, molecular, and genetic analyses of the acetone carboxylases from Xanthobacter autotrophicus strain Py2 and Rhodobacter capsulatus strain B10. J Bacteriol 184:2969-77 (2002) PMID:12003937
